Caption: Regulation of ion transport across the plasma membrane by polyamines and their catabolites. (1) PAs are exported from the cytosol to the apoplast against the electrochemical gradient. (2) PAs inhibit K+ (inward-rectifying, KIRC and outward rectifying, KORC) and non-selective voltage-independent cation (VI-NSCC) channels. (3) PAs oxidation by diamine (DAO) and/or polyamine (PAO) oxidases generates H2O2 in the apoplastic space. There H2O2 can be converted to •OH by the single electron reduction catalyzed by transient valency metal ions. (4) H2O2 and •OH activate a variety of non-selective Ca2+-permeable channels, including hyperpolarization-activated Ca2+ influx channel (HACC), annexin-formed channel (ANN), and non-selective voltage-independent conductance (ROSIC). (5) H2O2, released during PAs catabolization, causes a rapid NO generation. In its turn, NO inhibits KORC by a direct nitrosylation and in1duces the intracellular Ca2+ release via a pathway involving cGMP and cyclic adenosine ribose (cADPR). (6) Ca2+-sensitive network. Several PM channels, including slow anion channel (SLAC) and pumps, are regulated by cytosolic Ca2+. (7) PAs potentiate the ROSIC activation, activate the PM Ca2+-ATPase and alter the activity of the PM H+-ATPase.
Paper: Polyamines control of cation transport across plant membranes: implications for ion homeostasis and abiotic stress signaling. Igor Pottosin, et al. Front Plant Sci. 2014;5:154. PMC4006063, F2
Pathway figure: Regulation of ion transport across the plasma membrane by polyamines and their catabolites
